Heterolactic fermentation in Lactiplantibacillus plantarum JDM1
Subsystem of Koduru2022 - Lactobacillus plantarum JDM1 (BioModels MODEL2210190007), a genome-scale metabolic model of Lactiplantibacillus plantarum JDM1. It holds 12 reactions and 19 genes.

reaction | equation | compartment | EC | gene rule | PMID
acetate kinase | Acetate + ATP <=> Acetyl phosphate + ADP | cytosol | 2.7.2.1 | COBRAProtein35 [JDM1_RS09470] or COBRAProtein37 [JDM1_RS00955] or COBRAProtein36 [JDM1_RS01345] | -
phosphoketolase | Phosphate + D-Xylulose 5-phosphate <=> Acetyl phosphate + Glyceraldehyde 3-phosphate + H2O | cytosol | 4.1.2.9 | COBRAProtein595 [JDM1_RS10725] and COBRAProtein596 [JDM1_RS14260] | -
glucose 6-phosphate dehydrogenase | D-Glucose 6-phosphate + NADP+ <=> 6-phospho-D-glucono-1,5-lactone + H+ + NADPH | cytosol | 1.1.1.49 | COBRAProtein288 [JDM1_RS10815] | -
6-phosphogluconolactonase | 6-phospho-D-glucono-1,5-lactone + H2O => 6-Phospho-D-gluconate + H+ | cytosol | 3.1.1.31 | COBRAProtein567 [JDM1_RS09235] | -
phosphogluconate dehydrogenase | 6-Phospho-D-gluconate + NADP+ => CO2 + NADPH + D-Ribulose 5-phosphate | cytosol | 1.1.1.44 | COBRAProtein552 [JDM1_RS06525] or COBRAProtein551 [JDM1_RS05300] | -
ribulose 5-phosphate 3-epimerase | D-Ribulose 5-phosphate <=> D-Xylulose 5-phosphate | cytosol | 5.1.3.1 | COBRAProtein663 [JDM1_RS06870] | -
beta-D-Glucose-6-phosphate:NADP+ 1-oxoreductase | beta-D-glucose 6-phosphate + NADP+ <=> 6-phospho-D-glucono-1,5-lactone + H+ + NADPH | cytosol | 1.1.1.49 | COBRAProtein288 [JDM1_RS10815] | -
succinate dehydrogenase (menaquinone 7) | Menaquinone 7 + Succinate <=> Fumarate + Menaquinol 7 | cytosol | 1.3.5.1 | COBRAProtein690 [JDM1_RS03940] or COBRAProtein688 [JDM1_RS00320] or COBRAProtein692 [JDM1_RS06025] or COBRAProtein693 [JDM1_RS13990] or COBRAProtein689 [JDM1_RS01030] or COBRAProtein691 [JDM1_RS04580] | -
fumarase | Fumarate + H2O <=> L-Malate | cytosol | 4.2.1.2 | COBRAProtein280 [JDM1_RS04575] | -
malolactic enzyme | H+ + L-Malate => CO2 + L-Lactate | cytosol | 4.1.1.101 | COBRAProtein441 [JDM1_RS04600] | -
malic enzyme (NAD) | L-Malate + NAD+ => CO2 + NADH + Pyruvate | cytosol | 1.1.1.38 | COBRAProtein471 [JDM1_RS04545] | -
phosphoketolase | D-Fructose 6-phosphate + Phosphate => Acetyl phosphate + D-Erythrose 4-phosphate + H2O | cytosol | 4.1.2.22 | COBRAProtein595 [JDM1_RS10725] | -

Genes: COBRAProtein35, COBRAProtein37, COBRAProtein36, COBRAProtein280, COBRAProtein288, COBRAProtein441, COBRAProtein471, COBRAProtein552, COBRAProtein551, COBRAProtein567, COBRAProtein595, COBRAProtein596, COBRAProtein663, COBRAProtein690, COBRAProtein688, COBRAProtein692, COBRAProtein693, COBRAProtein689, COBRAProtein691